MNXR199320: reaction in the MetaNetX namespace

Reaction: UDP + glucosyl-(heptosyl)3-Kdo2-lipid A-phosphate (E. coli) + H(+) = UDP-alpha-D-glucose + (heptosyl)3-Kdo2-lipid A-phosphate (E. coli)
Mass and charge balanced.
EC numbers: 2.4.1.M73

The same reaction in each source database:
- MetaCyc RXN-22463: UDP-alpha-D-glucose + (heptosyl)3-Kdo2-lipid A-phosphate (E. coli) => glucosyl-(heptosyl)3-Kdo2-lipid A-phosphate (E. coli) + UDP + H+
